Caption: The cell cycle model shown integrates chemical kinetics, enzyme catalyzed reactions and discrete events, such as chromosome separation, cell division, and entry/exit to a combined G1SG2 phase. Tumor growth is a process that is linked explicitly to the cell cycle, thus providing a quantitative model that connects a molecular process model to a clinical manifestation. Each cell division increments tumor size, while a continuous apoptotic reaction causes slow decay of tumor size. Rules for this cell cycle model are given in the text. Simulation results are presented in the succeeding figures.
Paper: Systems biology by the rules: hybrid intelligent systems for pathway modeling and discovery. William J Bosl. BMC Syst Biol. 2007;1:13-13. PMC1839891, F7
Pathway figure: The cell cycle model shown integrates chemical kinetics, enzyme catalyzed reactions and discrete events, such as chromosome separation, cell division, and entry/exit to a combined G1SG2 phase
